ThdD, Amidotransferase (MITE MITE0000431; uniprot UPI0002B76286, genpept ANW12109.1)

Organism: Streptomyces albogriseolus
Cluster: thienodolin (MIBiG BGC0001374)

Reaction 1: amination. ThdD (homologue to ThnA) catalyzes the amidation of the carboxylic acid to complete thienodolin biosynthesis
  O=C(O)c1cc2c([nH]c3cc(Cl)ccc32)s1 => NC(=O)c1cc2c([nH]c3cc(Cl)ccc32)s1 (ThdD as an amidotransferase catalyzes the conversion of the carboxylic acid group of 6-chlorothieno[2,3-b]indole-2-carboxylic acid to the amido group of thienodolin)
  reaction SMARTS: [#8:1]=[#6:2](-[#6:4]1:[#16:16]:[#6:7]2:[#7:8]:[#6:9]3:[#6:15](:[#6:6]:2:[#6:5]:1):[#6:14]:[#6:13]:[#6:11](-[Cl:12]):[#6:10]:3)-[#8]>>[#16:16]1:[#6:7]2:[#6:6](:[#6:5]:[#6:4]:1-[#6:2](=[#8:1])-[#7:8]):[#6:15]1:[#6:14]:[#6:13]:[#6:11](:[#6:10]:[#6:9]:1:[#7:8]:2)-[Cl:12]
  evidence: Heterologous expression, In vitro assay, Knock-out studies; doi:10.1002/cbic.201400016

References: doi:10.1002/cbic.201400016, doi:10.1002/cbic.201500670